# Sstr5
Organism: Mus musculus
Protein name: Somatostatin receptor type 5

Ligands in cell-cell communication lists:
1. Cort (Cortistatin): listed by Baccin 2020, Cain 2020, CellChatDB v2, CellTalkDB, ConnectomeDB2025, LIANA mouse consensus, NicheNet v1, OmniPath ligrecextra, Skelly 2018, Yuzwa 2016; SOMATOSTATIN signalling; secreted signaling; KEGG: mmu04080; inferred from the human pair; stimulation; secreted ligand; curators' verdict: not expressed; PMID 11011067, 12145348, 9125122, 9650799, 9205124, 15333679, 10598788
2. Sst (Somatostatin): listed by Baccin 2020, Cain 2020, CellChatDB v2, CellTalkDB, ConnectomeDB2025, LIANA mouse consensus, NicheNet v1, OmniPath ligrecextra, Skelly 2018, Yuzwa 2016; SOMATOSTATIN signalling; secreted signaling; KEGG: mmu04080; inferred from the human pair; stimulation; secreted ligand; curators' verdict: not expressed; PMID 10433861, 7908405, 7988476, 9652348, 9600011, 15333679, 11520208, 9650799, 10598788, 9784130, 8769372, 9724791
3. Uts2b (Urotensin-2B): listed by CellChatDB v2, CellTalkDB, ConnectomeDB2025, LIANA mouse consensus; UROTENSIN signalling; secreted signaling; PMID 31556942
4. Agt (Angiotensinogen): listed by NicheNet v1; predicted
5. Anxa1 (Annexin A1): listed by NicheNet v1; predicted
6. Apln (Apelin): listed by NicheNet v1; predicted
7. App (Amyloid-beta precursor protein): listed by NicheNet v1; predicted
8. C3 (Complement C3): listed by NicheNet v1; predicted
9. Ccl19 (C-C motif chemokine 19): listed by NicheNet v1; predicted
10. Ccl20 (C-C motif chemokine 20): listed by NicheNet v1; predicted
11. Ccl21a (C-C motif chemokine 21a): listed by NicheNet v1; predicted
12. Ccl25 (C-C motif chemokine 25): listed by NicheNet v1; predicted
13. Ccl28 (C-C motif chemokine 28): listed by NicheNet v1; predicted
14. Ccl5 (C-C motif chemokine 5): listed by NicheNet v1; predicted
15. Cxcl1 (Growth-regulated alpha protein): listed by NicheNet v1; predicted
16. Cxcl10 (C-X-C motif chemokine 10): listed by NicheNet v1; predicted
17. Cxcl11 (C-X-C motif chemokine 11): listed by NicheNet v1; predicted
18. Cxcl12 (Stromal cell-derived factor 1): listed by NicheNet v1; predicted
19. Cxcl13 (C-X-C motif chemokine 13): listed by NicheNet v1; predicted
20. Cxcl16 (C-X-C motif chemokine 16): listed by NicheNet v1; predicted
21. Cxcl2 (C-X-C motif chemokine 2): listed by NicheNet v1; predicted
22. Cxcl5 (C-X-C motif chemokine 5): listed by NicheNet v1; predicted
23. Cxcl9 (C-X-C motif chemokine 9): listed by NicheNet v1; predicted
24. Gal (Galanin peptides): listed by NicheNet v1; predicted
25. Gm13306: listed by NicheNet v1; predicted
26. Hc: listed by NicheNet v1; predicted
27. Hebp1 (Heme-binding protein 1): listed by NicheNet v1; predicted
28. Insl5 (Insulin-like peptide INSL5): listed by NicheNet v1; predicted
29. Kng1 (Kininogen-1): listed by NicheNet v1; predicted
30. Nms (Neuromedin-S): listed by NicheNet v1; predicted
31. Nmu (Neuromedin-U): listed by NicheNet v1; predicted
32. Npb (Neuropeptide B): listed by NicheNet v1; predicted
33. Npw: listed by NicheNet v1; predicted
34. Npy (Pro-neuropeptide Y): listed by NicheNet v1; predicted
35. Pdyn (Proenkephalin-B): listed by NicheNet v1; predicted
36. Penk (Proenkephalin-A): listed by NicheNet v1; predicted
37. Pf4 (Platelet factor 4): listed by NicheNet v1; predicted
38. Pmch (Pro-MCH): listed by NicheNet v1; predicted
39. Pnoc (Prepronociceptin): listed by NicheNet v1; predicted
40. Pomc (Pro-opiomelanocortin): listed by NicheNet v1; predicted
41. Ppbp: listed by NicheNet v1; predicted
42. Ppy (Pancreatic polypeptide prohormone): listed by NicheNet v1; predicted
43. Pyy (Peptide YY): listed by NicheNet v1; predicted
44. Rln3 (Relaxin-3): listed by NicheNet v1; predicted
45. Saa1 (Serum amyloid A-1 protein): listed by NicheNet v1; predicted